A KEGG ortholog group

Functional classification
KEGG Orthology (KO) > Brite Hierarchies > Protein families: metabolism > Polyketide biosynthesis proteins
KEGG Orthology (KO) > Brite Hierarchies > Protein families: metabolism > Cytochrome P450
Polyketide biosynthesis proteins > Polyketide tailoring proteins > Oxygenase
Cytochrome P450 > Cytochrome P450, fungi type > CYP685 family

This ortholog is cytochrome P450 monooxygenase.
KEGG ortholog K15386
Symbol: APDB, CYP685A1

Cross-references
COG: COG2124

References
Bergmann S et al. Genomics-driven discovery of PKS-NRPS hybrid metabolites from Aspergillus nidulans. Nat Chem Biol 3:213-7 (2007) doi:10.1038/nchembio869
